Data on one enzyme class from the literature (BRENDA)
Reaction: protoasukamycin + NADH + H+ + O2 = 4-hydroxyprotoasukamycin + NAD+ + H2O

Natural substrates and products:
- protoasukamycin + NADH + H+ + O2 -> 4-hydroxyprotoasukamycin + NAD+ + H2O; Streptomyces nodosus [Rui 2010]
- protoasukamycin + NADH + H+ + O2 -> 4-hydroxyprotoasukamycin + NAD+ + H2O (enzyme AsuE1 is a flavin-dependent protoasukamycin hydroxylase, that belongs to the family of single-component monooxygenases: a single enzyme catalyzes both the reduction of flavin by NADPH, and the hydroxylation using molecular oxygen and reduced flavin cofactor); Streptomyces nodosus, Streptomyces nodosus ATCC 29757 [Rui 2013]

Substrates and products:
- protoasukamycin + NADH + H+ + O2 -> 4-hydroxyprotoasukamycin + NAD+ + H2O (NADH is the preferred cofactor, it reduces the flavin that gets oxidized in the hydroxylation of protoasukamycin, reaction chain overview); Streptomyces nodosus, Streptomyces nodosus ATCC 29757 [Rui 2013]
- protoasukamycin + NADPH + H+ + O2 -> 4-hydroxyprotoasukamycin + NADP+ + H2O; Streptomyces nodosus, Streptomyces nodosus ATCC 29757 [Rui 2013]

Cofactors:
- enzyme AsuE1 is a flavin-dependent protoasukamycin hydroxylase, that displays no significant preference toward flavin cofactors, because FAD, FMN, and riboflavin are utilized efficiently in the catalysis; Streptomyces nodosus [Rui 2013]
- FAD; Streptomyces nodosus [Rui 2013]
- FAD (FAD is recycled by enzyme AsuE2); Streptomyces nodosus [Rui 2010]
- FMN (enzyme AsuE2 contains a trace amount of FMN at a molar ratio of 1:2000 (FMN:AsuE2) upon purification from Escherichia coli); Streptomyces nodosus [Rui 2013]
- NADH; Streptomyces nodosus [Rui 2010]
- NADH (preferential utilization of NADH by AsuE2); Streptomyces nodosus [Rui 2013]
- NADPH; Streptomyces nodosus [Rui 2013]
- riboflavin; Streptomyces nodosus [Rui 2013]

Activators (+):
- protein AsuE2 (despite being a single-component monooxygenase, AsuE1 activity is enhanced by AsuE2, a pathway-specific flavin reductase, UniProt-ID D7P5W0, AsuE2 is encoded in the asu gene cluster. Enzyme AsuE2 might assist the catalysis of AsuE1 by providing a reduced form of flavin in Streptomyces nodosus); Streptomyces nodosus [Rui 2013]
- protein AsuE2 (endogenous protein AsuE2, UniProt-ID D7P5W0, is necessary for the full catalytic function of AsuE1 as a two-component flavoprotein hydroxylase. AsuE2 is a homologue of the flavin reductase PheA2, which recycles oxidized FADox and provides FADred to its hydroxylase partner PheA1 in the phenol hydroxylation in Bacillus thermoglucosidasius A7); Streptomyces nodosus [Rui 2010]

KM:
- 0.0123 mM for NADH (in presence of 0.01 mM FAD, recombinant enzyme, pH 7.0, 30°C); Streptomyces nodosus [Rui 2013]
- 0.0213 mM for protoasukamycin (in presence of 0.01 mM FAD, recombinant enzyme, pH 7.0, 30°C); Streptomyces nodosus [Rui 2013]
- 1.84 mM for NADPH (in presence of 0.01 mM FAD, recombinant enzyme, pH 7.0, 30°C); Streptomyces nodosus [Rui 2013]

kcat:
- 0.113 s-1 for NADH (in presence of 0.01 mM FAD, recombinant enzyme, pH 7.0, 30°C); Streptomyces nodosus [Rui 2013]
- 0.324 s-1 for NADPH (in presence of 0.01 mM FAD, recombinant enzyme, pH 7.0, 30°C); Streptomyces nodosus [Rui 2013]
- 16.67 s-1 for protoasukamycin (in presence of 0.01 mM FAD, recombinant enzyme, pH 7.0, 30°C); Streptomyces nodosus [Rui 2013]

Function:
- evolution (enzyme AsuE1 belongs to the family of single-component monooxygenases: a single enzyme catalyzes both the reduction of flavin by NADPH, and the hydroxylation using molecular oxygen and reduced flavin cofactor); Streptomyces nodosus [Rui 2013]
- malfunction (disruption of asuE2 significantly decreases the yield of asukamycin and results in the accumulation of protoasukamycin); Streptomyces nodosus [Rui 2013]
- metabolism (AsuE1 and AsuE3, both single-component flavin-dependent monooxygenases, catalyze the exquisite regio- and enantiospecific postpolyketide synthase (PKS) assembly oxygenations. AsuE1 installs a hydroxyl group on the 3,4-AHB ring to form a 4-hydroxyquinone moiety, which is epoxidized by AsuE3 to yield the epoxyquinone functionality. Despite being a single-component monooxygenase, AsuE1 activity is elicited by AsuE2, a pathway-specific flavin reductase); Streptomyces nodosus [Rui 2013]
- metabolism (in the asukamycin metabolism, enzymes AsuE1 and AsuE2 catalyze the conversion of protoasukamycin to 4-hydroxyprotoasukamycin, which is epoxidized at C5-C6 by enzyme AsuE3 to the final product, asukamycin. Synthesis and structures of asukamycin and related metabolites, overview); Streptomyces nodosus [Rui 2010]

pH optimum:
- 7 (assay at); Streptomyces nodosus [Rui 2013]

Temperature optimum:
- 30 °C (assay at); Streptomyces nodosus [Rui 2013]

Cloning:
- cloning of asukamycin biosynthetic gene cluster, including gene asuE1 encoding the enzyme, recombinant expression in Escherichia coli strain BW25113/pIJ790, heterologous expression of the complete gene cluster in the asukamycin-nonproducing Streptomyces lividans strain K4-114; Streptomyces nodosus [Rui 2010]
- gene asuE1, recombinant expression of His-tagged enzyme in Escherichia coli strain BL21(DE3); Streptomyces nodosus [Rui 2013]

Purification:
- recombinant His-tagged enzyme from Escherichia coli strain BL21(DE3) by nickel affinity chomatography; Streptomyces nodosus [Rui 2013]

Enzyme: EC 1.14.13.215: protoasukamycin 4-monooxygenase.
Class: Oxidoreductases > Acting on paired donors, with incorporation or reduction of molecular oxygen > With NADH or NADPH as one donor, and incorporation of one atom of oxygen into the other donor
Synonyms: asuE1, flavin-dependent protoasukamycin hydroxylase, protoasukamycin 4-hydroxylase
Protein:
- asuE1 (D7P5V0) (subsp. asukaensis); Streptomyces nodosus, Streptomyces nodosus ATCC 29757 [Rui 2013, Rui 2010]
Names used:
- asuE1; Streptomyces nodosus [Rui 2013, Rui 2010]
- flavin-dependent protoasukamycin hydroxylase; Streptomyces nodosus [Rui 2013]
- protoasukamycin 4-hydroxylase; Streptomyces nodosus [Rui 2010]

References:
[Rui 2013] Rui, Z.; Sandy, M.; Jung, B.; Zhang, W. Tandem enzymatic oxygenations in biosynthesis of epoxyquinone pharmacophore of manumycin-type metabolites (2013), Chem. Biol., 20, 879-887.
[Rui 2010] Rui, Z.; Petrickova, K.; Skanta, F.; Pospisil, S.; Yang, Y.; Chen, C.Y.; Tsai, S.F.; Floss, H.G.; Petricek, M.; Yu, T.W. Biochemical and genetic insights into asukamycin biosynthesis (2010), J. Biol. Chem., 285, 24915-24924.